Drinking Water
Mus musculus, Comparative Toxicogenomics Database, MeSH D060766

Drinking Water results in decreased expression of mRNA:
- Acaa1a, Acaa1b, Acaa2, Akr1c13, Atf2, Atp2a2, Canx, Cdc42, Chp1, Crk, Ctnnb1, Ctsb, Cyp2b13, Cyp2c68, Dhrs1, Echs1, Ehhadh, Fbp1, Flot2, Gcdh, Gna12, Gnai2, Gng12, H2-D1, H2-K1, Hadha, Hadhb, Hsd17b12, Hsp90aa1, Hspa8, Hspa9, Id2, Inhbe, Mapk1, Nck1, Nectin3, P2rx4, Pla2g12a, Ppm1a, Ppp1ca, Ppp1cb, Ppp1r3c, Ppp2cb, Psma5, Psmb2, Psmb4, Psmc4, Psmd13, Psmd8, Pten, Ptprf, Rap1b, Rapgef4, Rhoa, Sdc1, Sdc4, Skp1, Slc25a5, Smad2, Socs2, Wnt9b, Ywhaq (PMID 19444861)

Drinking Water results in increased expression of mRNA:
- Acat1, Acat2, Alcam, Atp2a1, Ccnd1, Cdh2, Cyp1a2, Cyp2c54, Efnb1, Egfr, F2r, Fzd4, Gsta2, Gsta3, Gstm1, Gstm2, Impa1, Jam2, Jund, Map2k3, Map3k12, Mcm2, Mef2c, Nfyb, Orc2, Orc4, Pklr, Pla2g6, Ptpn1, Rdh11, Rdx, Sdc3, Sema3e, Siah1a, Tjp2, Tnnc2, Ywhab (PMID 19444861)

Drinking Water results in increased activity of protein:
- Nr1i3 (PMID 30203046)
